MNXR205213: reaction in the MetaNetX namespace

Reaction: GDP + hyodeoxycholate = GDP-L-fucose + Type IIH glycolipid ((Gal)2 (Glc)1 (GlcNAc)1 (LFuc)1 (Cer)1)
Not balanced or not checked.
Compounds:
- GDP (MNXM1103285; chebi:58189), C10H12N5O11P2, charge -3, SMILES NC1=NC2=C(N=CN2[C@@H]2O[C@H](COP(=O)([O-])OP(=O)([O-])[O-])[C@@H](O)[C@H]2O)C(=O)N1
- hyodeoxycholate (MNXM1108052; chebi:58875), C24H39O4, charge -1, SMILES C[C@H](CCC(=O)[O-])[C@H]1CC[C@H]2[C@@H]3C[C@H](O)[C@@H]4C[C@H](O)CC[C@]4(C)[C@H]3CC[C@]12C
- GDP-L-fucose (MNXM1364175; chebi:17009), C16H25N5O15P2, charge 0, SMILES C[C@@H]1OC(OP(=O)(O)OP(=O)(O)OC[C@H]2O[C@@H](N3C=NC4=C3N=C(N)NC4=O)[C@H](O)[C@@H]2O)[C@@H](O)[C@H](O)[C@@H]1O
- Type IIH glycolipid ((Gal)2 (Glc)1 (GlcNAc)1 (LFuc)1 (Cer)1) (MNXM1563782; vmhM:M02196), C51H89N2O27*, charge 0, SMILES [*]C(=O)N[C@@H](CO[C@@H]1O[C@H](CO)[C@@H](O[C@@H]2O[C@H](CO)[C@H](O)[C@H](O[C@@H]3O[C@H](CO)[C@@H](O)[C@H](O[C@@H]4O[C@H](CO)[C@H](O)[C@H](O)[C@H]4O[C@@H]4O[C@@H](C)[C@@H](O)[C@@H](O)[C@@H]4O)[C@H]3NC(C)=O)[C@H]2O)[C@H](O)[C@H]1O)[C@H](O)/C=C/CCCCCCCCCCCCC

The same reaction in each source database:
- VMH HMR_0882: GDP-L-fucose(2-) + Type IIH glycolipid ((Gal)2 (Glc)1 (GlcNAc)1 (LFuc)1 (Cer)1) => GDP + Ley glycolipid ((Gal)2 (Glc)1 (GlcNAc)1 (LFuc)2 (Cer)1)
